OR52B6 (olfactory receptor, family 52, subfamily B, member 6)
Signalling relations curated in SPIKE. Organism: Homo sapiens.

- Member of: Olfactory receptors-F52 (family)